MNXR191500: 1-amino-2-phosphorylethylphosphonate leucinyltransferase

Reaction: [1-(2-amino-4-methylpentanamido)ethenyl]phosphonate + a tRNALeu + phosphate = an L-leucyl-[tRNALeu] + 1-amino-2-phosphorylethylphosphonate
Not balanced or not checked.
Compounds:
- [1-(2-amino-4-methylpentanamido)ethenyl]phosphonate (MNXM1105013; metacycM:CPD-12972), C8H17N2O4P, charge 0, SMILES C=C(NC(=O)[C@@H]([NH3+])CC(C)C)P(=O)([O-])O
- a tRNALeu (MNXM90880; metacycM:LEU-tRNAs), C28H34N11O21P3*, charge -3, SMILES [*]OP(=O)([O-])OC[C@H]1O[C@@H](N2C=CC(N)=NC2=O)[C@H](O)[C@@H]1OP(=O)([O-])OC[C@H]1O[C@@H](N2C=CC(N)=NC2=O)[C@H](O)[C@@H]1OP(=O)([O-])OC[C@H]1O[C@@H](N2C=NC3=C(N)N=CN=C32)[C@H](O)[C@@H]1O
- phosphate (MNXM9; chebi:43474), HO4P, charge -2, SMILES [H]OP(=O)([O-])[O-]
- an L-leucyl-[tRNALeu] (MNXM8390; metacycM:Charged-LEU-tRNAs), C34H46N12O22P3*, charge -2, SMILES [*]OP(=O)([O-])OC[C@H]1O[C@@H](N2C=CC(N)=NC2=O)[C@H](O)[C@@H]1OP(=O)([O-])OC[C@H]1O[C@@H](N2C=CC(N)=NC2=O)[C@H](O)[C@@H]1OP(=O)([O-])OC[C@H]1O[C@@H](N2C=NC3=C(N)N=CN=C32)[C@H](OC(=O)[C@@H]([NH3+])CC(C)C)[C@@H]1O
- 1-amino-2-phosphorylethylphosphonate (MNXM9601; metacycM:CPD-12971), C2H6NO7P2, charge -3, SMILES [NH3+]C(COP(=O)([O-])[O-])P(=O)([O-])[O-]
EC numbers: 2.3.2.-

The same reaction in each source database:
- ModelSEED rxn22313 (1-amino-2-phosphorylethylphosphonate leucinyltransferase; RXN-12011.c): 1-amino-2-phosphorylethylphosphonate + Charged-LEU-tRNAs = Phosphate + [1-(2-amino-4-methylpentanamido)ethenyl]phosphonate + LEU-tRNAs
